SdhR2 regulon
Geobacter lovleyi SZ, RegPrecise 3

Biological process: Tricarboxylic acid cycle
Regulator family: GntR/Others
Regulator locus tag: Glov_0874
Regulog: SdhR2 - Desulfuromonadales
Regulator type: Transcription factor
Size: 32 genes in 9 operons
Method: comparative genomics reconstruction; positions are relative to the first gene's start codon

Regulated operons:
Operon hemL
  Site: AGGTATACTGTATACAA at -265 (score 5.7)
  hemL (Glov_3139): Glutamate-1-semialdehyde aminotransferase (EC 5.4.3.8)
Operon acnB
  Site: TTGTATACACTATACAC at -72 (score 5.9)
  acnB (Glov_1887): Aconitate hydratase 2 (EC 4.2.1.3) / 2-methylisocitrate dehydratase (EC 4.2.1.99)
Operon gltA
  Site: TTGTATACAGTATATTC at -80 (score 5.3)
  gltA (Glov_1379): Citrate synthase (si) (EC 2.3.3.1)
Operon sdhC-sdhA-frdB
  Site: TTGTATGCTGTATACAT at -243 (score 5.7)
  sdhC (Glov_2214): Succinate dehydrogenase cytochrome b558 subunit
  sdhA (Glov_2213): Succinate dehydrogenase flavoprotein subunit (EC 1.3.99.1)
  frdB (Glov_2212): Succinate dehydrogenase iron-sulfur protein (EC 1.3.99.1)
Operon sfrB-sfrA
  Site: AGGCATACTGTATACAA at -98 (score 5.3)
  sfrB (Glov_0660): Fe(III) reductase, beta subunit
  sfrA (Glov_0661): Fe(III) reductase, alpha subunit
Operon Gura_4160-Gura_4159-galE
  Site: TTGTATACAGTATGCAC at -160 (score 6.2)
  Gura_4160 (Glov_0875): K+ transport systems, NAD-binding component
  Gura_4159 (Glov_0876): Sugar phosphate isomerases/epimerases
  galE (Glov_0877): UDP-glucose 4-epimerase (EC 5.1.3.2)
Operon nuoA-1-nuoB-nuoC-nouD-nuoE-1-nouF-Gura_4238-nuoH-1-nuoI-1-nuoJ-nuoK-nuoL-1-nuoM-1-nuoN-2
  Site: TTGTATACAGTATACCT at -53 (score 5.7)
  nuoA-1 (Glov_3138): NADH ubiquinone oxidoreductase chain A (EC 1.6.5.3)
  nuoB (Glov_3137): NADH-ubiquinone oxidoreductase chain B (EC 1.6.5.3)
  nuoC (Glov_3136): NADH-ubiquinone oxidoreductase chain C (EC 1.6.5.3)
  nouD (Glov_3135): NADH-ubiquinone oxidoreductase chain D (EC 1.6.5.3)
  nuoE-1 (Glov_3134): NADH-ubiquinone oxidoreductase chain E (EC 1.6.5.3)
  nouF (Glov_3133): NADH-ubiquinone oxidoreductase chain F (EC 1.6.5.3)
  Gura_4238 (Glov_3132): NADH-ubiquinone oxidoreductase chain G (EC 1.6.5.3)
  nuoH-1 (Glov_3131): NADH-ubiquinone oxidoreductase chain H (EC 1.6.5.3)
  nuoI-1 (Glov_3130): NADH-ubiquinone oxidoreductase chain I (EC 1.6.5.3)
  nuoJ (Glov_3129): NADH-ubiquinone oxidoreductase chain J (EC 1.6.5.3)
  nuoK (Glov_3128): NADH-ubiquinone oxidoreductase chain K (EC 1.6.5.3)
  nuoL-1 (Glov_3127): NADH-ubiquinone oxidoreductase chain L (EC 1.6.5.3)
  nuoM-1 (Glov_3126): NADH-ubiquinone oxidoreductase chain M (EC 1.6.5.3)
  nuoN-2 (Glov_3125): NADH-ubiquinone oxidoreductase chain N (EC 1.6.5.3)
Operon sdhR2
  Site: GTGCATACTGTATACAA at -52 (score 6.2)
  sdhR2 (Glov_0874): Transcriptional regulator of central carbohydrate metabolism, GntR family
Operon icd-mdh-Gura_2192-Gura_2191-Gura_2190-Gura_2189
  Site: TTGCATACTGTATACAC at -105 (score 6.2)
  icd (Glov_1624): Isocitrate dehydrogenase [NADP] (EC 1.1.1.42); Monomeric isocitrate dehydrogenase [NADP] (EC 1.1.1.42)
  mdh (Glov_1625): Malate dehydrogenase (EC 1.1.1.37)
  Gura_2192 (Glov_1626): 2-oxoglutarate oxidoreductase, delta subunit, putative (EC 1.2.7.3)
  Gura_2191 (Glov_1627): 2-oxoglutarate oxidoreductase, alpha subunit (EC 1.2.7.3)
  Gura_2190 (Glov_1628): 2-oxoglutarate oxidoreductase, beta subunit (EC 1.2.7.3)
  Gura_2189 (Glov_1629): 2-oxoglutarate oxidoreductase, gamma subunit (EC 1.2.7.3)
